# AASS deficiency
KEGG variant 10157v1, Homo sapiens
Type: 
Gene: AASS  alpha-aminoadipic semialdehyde synthase, mitochondrial

Variations:
  mutations; OmimVar: 605113

Networks:
  Lysine degradation (nt06036)

Diseases:
  Hyperlysinemia (H00188)
  Saccharopinuria (H01242)

References:
  Sacksteder KA et al. Identification of the alpha-aminoadipic semialdehyde synthase gene, which is defective in familial hyperlysinemia. Am J Hum Genet 66:1736-43 (2000) PMID:10775527
